Branched-chain amino acid transport system 2 carrier protein (brnQ, PA1971); also called LIV-II

Organism: Pseudomonas aeruginosa PAO1
Location: Cell inner membrane; Multi-pass membrane protein
General function: Involved in branched-chain aliphatic amino acid transmembrane transporter activity
Specific function: Component of the LIV-II transport system for branched- chain amino acids. This LIV-II transport system may be H(+)- coupled

Reactions
L-cysteine[cytosol] => L-cysteine[periplasm]

Metabolites
Hydrogen ion; L-Isoleucine; L-Leucine; L-Valine; Sodium

Gene Ontology
Component: cell part; integral to membrane; intrinsic to membrane; membrane part
Function: active transmembrane transporter activity; amine transmembrane transporter activity; amino acid transmembrane transporter activity; branched-chain aliphatic amino acid transmembrane transporter activity; transmembrane transporter activity; transporter activity
Process: amine transport; amino acid transport; branched-chain aliphatic amino acid transport; establishment of localization; transport